Text mining of the figure suggests these Homo sapiens genes: IGF1R, FYN, HSPG2, PLCE1, PLCZ1, PLCB1, PLCB2, PLCB3, PLCB4, PLCD1, PLCD3, PLCD4, PLCG1, PLCG2, AKT1, AKT2, AKT3, PRRT2, PRKCA, PRKCB, PRKCD, PRKCE, PRKCG, PRKCH, PRKCI, PRKCQ, PRKCZ, PRKD3

Caption: Model illustrating interrelations of insulin, PKCδ and arsenite. Activation of the insulin/IGF receptor pathway appears to suppress EGFR signaling, an action prevented by arsenite. Insulin/IGFR signaling also stimulates the PI3-kinase pathway, including mTOR signaling. These pathways converge on PKCδ, a critical determinant of cell state. Arsenite and PI3-kinase or mTOR inhibitor cotreatment thus has an additive response in maintaining proliferative potential and yields PKCδ levels equivalent to insulin deprivation. Arrows indicate activation, and bars indicate suppression. Chemical inhibitors are in italics.
Paper: Opposing Actions of Insulin and Arsenite Converge on PKCδ to Alter Keratinocyte Proliferative Potential and Differentiation. Tatiana V. Reznikova, et al. Mol Carcinog. ;49(4):398-409. PMC3152260, F10
Pathway figure: Model illustrating interrelations of insulin, PKCD and arsenite
